MNXR123731: Steroid Delta-Isomerase

Reaction: 17alpha-hydroxyprogesterone (MNXM730450) = 17alpha-hydroxypregn-5-ene-3,20-dione (MNXM8029)
Mass and charge balanced.
EC numbers: 5.3.3.1 (steroid Delta-isomerase)

The same reaction in each source database:
- BiGG HMR_1983 (Steroid Delta-Isomerase): 17alpha-Hydroxyprogesterone = Pregn-5-Ene-3,20-Dione-17-Ol
- MetaCyc RXN66-351: 17alpha-hydroxypregn-5-ene-3,20-dione <=> 17-alpha-hydroxyprogesterone
- ModelSEED rxn26981 (17-hydroxyprogesterone isomerase; RXN66-351.c): pregn-5-ene-3,20-dione-17-ol = 17alpha-Hydroxyprogesterone
- VMH HMR_1983: Pregn-5-Ene-3,20-Dione-17-Ol => 17alpha-hydroxyprogesterone
